Organism: Bacillus subtilis (strain 168)

Sub-pathway: D-alanine from L-alanine
Step 1 of 1: Alanine racemase 1, gene alr1 (BSU04640), UniProt P10725, EC 5.1.1.1
  L-alanine = D-alanine [RHEA:20249]
  Cofactors: pyridoxal 5'-phosphate
  Evidence for the pathway: by sequence model
Step 1 of 1: Alanine racemase 2, gene alr2 (BSU17640), UniProt P94494, EC 5.1.1.1
  L-alanine = D-alanine [RHEA:20249]
  Cofactors: pyridoxal 5'-phosphate
  Evidence for the pathway: by sequence model

Pathway: D-alanine biosynthesis (amino-acid biosynthesis) in Bacillus subtilis (strain 168).
